L-rhamnose 1-dehydrogenase
KEGG ortholog K18337
Symbol: LRA1
EC: 1.1.1.378, 1.1.1.377, 1.1.1.173

[Reactions catalysed]
- L-Rhamnofuranose + NAD+ <=> L-Rhamnono-1,4-lactone + NADH + H+ (R03942)
- L-Rhamnose + NADP+ <=> L-Rhamnono-1,4-lactone + NADPH + H+ (R10788)
- L-Rhamnose + NAD+ <=> L-Rhamnono-1,4-lactone + NADH + H+ (R10995)

[Pathways]
- Fructose and mannose metabolism (map00051)
- Metabolic pathways (map01100)
- Microbial metabolism in diverse environments (map01120)

[Functional classification]
- Enzymes > 1. Oxidoreductases > 1.1  Acting on the CH-OH group of donors > 1.1.1  With NAD+ or NADP+ as acceptor > 1.1.1.173  L-rhamnose 1-dehydrogenase
- Enzymes > 1. Oxidoreductases > 1.1  Acting on the CH-OH group of donors > 1.1.1  With NAD+ or NADP+ as acceptor > 1.1.1.377  L-rhamnose 1-dehydrogenase (NADP+)
- Enzymes > 1. Oxidoreductases > 1.1  Acting on the CH-OH group of donors > 1.1.1  With NAD+ or NADP+ as acceptor > 1.1.1.378  L-rhamnose 1-dehydrogenase [NAD(P)+]

[Cross-references]
- COG: COG1028
- GO: 0050034

[References]
- Watanabe S et al. Eukaryotic and bacterial gene clusters related to an alternative pathway of nonphosphorylated L-rhamnose metabolism. J Biol Chem 283:20372-82 (2008) doi:10.1074/jbc.M801065200
